A biochemical reaction

Equation:
D-Lysine <=> Cadaverine + CO2

Compounds:
  CO2 (C00011, CO2)
  D-Lysine (C00739, C6H14N2O2)
  Cadaverine (C01672, C5H14N2)

Substrate-product pairs:
  D-Lysine / Cadaverine (RC00299)

Pathways:
  Lysine degradation (map00310)
  D-Amino acid metabolism (map00470)
  Metabolic pathways (map01100)

Name of this reaction: D-lysine carboxy-lyase
KEGG reaction R12305

Enzymes:
  D-ornithine/D-lysine decarboxylase (EC 4.1.1.116)

Orthologs:
  D-ornithine/D-lysine decarboxylase (dokD, K23385)
